Chlorophyll biosynthesis (light-independent) in Staurastrum punctulatum (Green alga) (Cosmoastrum punctulatum)

Class: Porphyrin-containing compound metabolism

Member: Light-independent protochlorophyllide reductase subunit B, gene chlB, UniProt Q32RS2, EC 1.3.7.7
  chlorophyllide a + oxidized 2[4Fe-4S]-[ferredoxin] + 2 ADP + 2 phosphate = protochlorophyllide a + reduced 2[4Fe-4S]-[ferredoxin] + 2 ATP + 2 H2O [RHEA:28202]
  Cofactors: [4Fe-4S] cluster
  Location: Plastid, chloroplast
  Evidence for the pathway: by sequence model
Member: Light-independent protochlorophyllide reductase iron-sulfur ATP-binding protein, gene chlL, UniProt Q32RZ7, EC 1.3.7.7
  chlorophyllide a + oxidized 2[4Fe-4S]-[ferredoxin] + 2 ADP + 2 phosphate = protochlorophyllide a + reduced 2[4Fe-4S]-[ferredoxin] + 2 ATP + 2 H2O [RHEA:28202]
  Cofactors: [4Fe-4S] cluster
  Location: Plastid, chloroplast
  Evidence for the pathway: by sequence model
Member: Light-independent protochlorophyllide reductase subunit N, gene chlN, UniProt Q32RZ8, EC 1.3.7.7
  chlorophyllide a + oxidized 2[4Fe-4S]-[ferredoxin] + 2 ADP + 2 phosphate = protochlorophyllide a + reduced 2[4Fe-4S]-[ferredoxin] + 2 ATP + 2 H2O [RHEA:28202]
  Cofactors: [4Fe-4S] cluster
  Location: Plastid, chloroplast
  Function: Component of the dark-operative protochlorophyllide reductase (DPOR) that uses Mg-ATP and reduced ferredoxin to reduce ring D of protochlorophyllide (Pchlide) to form chlorophyllide a (Chlide). This reaction is light-independent. The NB-protein (ChlN-ChlB) is the catalytic component of the complex.
  Evidence for the pathway: by sequence model
